alizarin biosynthesis (MetaCyc pathway)

2 reactions in ModelSEED biochemistry, ordered through shared intermediates.

1. Alizarin => DMAPP + 1-4-Dihydroxy-2-naphthoate
  RXN-9105.c, rxn25376
2. DMAPP + 1-4-Dihydroxy-2-naphthoate => PPi + Alizarin
  unnamed reaction, rxn48207

Classes: Quinone Secondary Metabolite Biosynthesis; Phenylpropanoid Derivative Biosynthesis; Secondary Metabolite Biosynthesis